SMCO3
Organism: Homo sapiens
Identifier: A2RU48
Protein name: Single-pass membrane and coiled-coil domain-containing protein 3

Regulation collected from pathway and interaction resources:
- E2F4 (Transcription factor E2F4) regulates transcription of SMCO3 [HTRIdb; PMID 17531812]
- Binding partners, no direction known: MAPK9 [HuRI, IntAct; PMID 25416956, 32296183]

Intercellular roles and location: transmembrane